Organism: Mus musculus
Source: iPTMnet
Note: the organism is that of the substrates

Substrates (phosphorylation sites) (1):
- Stat3 (signal transducer and activator of transcription 3): Y705 (SIGNOR); PMID 26260587

Enzyme: Jak1
